# FYVE, RhoGEF and PH domain containing 4
KEGG ortholog K05723
Symbol: FGD4

[Diseases]
* Charcot-Marie-Tooth disease (H00264)

[Functional classification]
* KEGG Orthology (KO) > Brite Hierarchies > Protein families: signaling and cellular processes > Domain-containing proteins not elsewhere classified
* Domain-containing proteins not elsewhere classified > Pleckstrin homology (PH) domain-containing proteins > Dbl-Like RhoGEF family proteins

[Genes in model organisms]
* Homo sapiens (human): FGD4
* Mus musculus (house mouse): Fgd4
* Rattus norvegicus (rat): Fgd4
* Danio rerio (zebrafish): fgd4a, fgd4b

[References]
* Nakanishi H and Takai Y. Frabin and other related Cdc42-specific guanine nucleotide exchange factors couple the actin cytoskeleton with the plasma membrane. J Cell Mol Med 12:1169-76 (2008) doi:10.1111/j.1582-4934.2008.00345.x
* Chen XM et al. Phosphatidylinositol 3-kinase and frabin mediate Cryptosporidium parvum cellular invasion via activation of Cdc42. J Biol Chem 279:31671-8 (2004) doi:10.1074/jbc.M401592200
